methionine biosynthesis

Organism: Pseudomonas aeruginosa PAO1
Source: PAMDB

Proteins:
5-methyltetrahydropteroyltriglutamate--homocysteine methyltransferase (metE, PA1927)

Metabolites:
Coenzyme A; NADP; NADPH; Succinic acid; Hydrogen Ion; L-Cysteine; L-Methionine; L-Homoserine; Homocysteine; L-Cystathionine; L-Aspartate-semialdehyde; Tetrahydropteroyltri-L-glutamate; Succinyl-CoA